Regulator: RNF111
Type: protein
Organism: Homo sapiens
Identifier: Q6ZNA4
Protein name: E3 ubiquitin-protein ligase Arkadia

Targets:
RNF111 down-regulates SMAD7 by binding. PMID 14657019
RNF111 destabilizes PML by polyubiquitination. PMID 23530056
RNF111 destabilizes SKIL by polyubiquitination. PMID 23530057
RNF111 destabilizes SUMO2 by polyubiquitination. PMID 23530056
RNF111 up-regulates AP2M1 by ubiquitination. PMID 20965945
RNF111 up-regulates the activity of ESRP2 by ubiquitination. PMID 26522722
RNF111 down-regulates SKI by ubiquitination. PMID 18451154
RNF111 down-regulates SKIL by ubiquitination. PMID 17591695
RNF111 destabilizes SMAD2 by ubiquitination. PMID 17341133
RNF111 down-regulates the activity of SMAD2 by ubiquitination. PMID 17341133
RNF111 down-regulates SMAD3 by ubiquitination. PMID 17341133
RNF111 down-regulates the activity of SMAD3 by ubiquitination. PMID 17341133
RNF111 down-regulates SMAD7 by ubiquitination. PMID 14657019